Biosynthetic pathways to the starter and extension units of proanthocyanidins
Proanthocyanidin Biosynthesis—a Matter of Protection. Richard A. Dixon, et al. Plant Physiol. 2020 Oct;184(2):579-591. PMC7536678, F1

Biosynthetic pathways to the starter and extension units of proanthocyanidins. A, Structures and labeling patterns of 4 to 8-linked procyanidin dimers. Procyanidins B1 to B4 represent the four possible combinations arising from dimerization of 2,3-cis-(−)-epicatechin and 2,3-trans(+)-catechin, with procyanidins B2 and B3 being the homodimers of epicatechin and catechin, respectively. The percentage values represent the approximate percent of known structures with that particular unit as starter (lower) or extension (upper) unit. The large black arrows signify radiolabel incorporation from trans-cinnamic acid; the upper units incorporate 3 to 5 times more label than the lower units, and labeled epicatechin only labels lower units in procyanidin B2. B, Scheme for separate origins of starter and extension units in plants with the LDOX/LAR pathway. Green highlighting indicates potential extension units, and the central green box shows the reactive species thus derived (carbocation and quinone methide) and the nucleophiles that can trap them (light blue ovals). Flav-2-en-3,4-diol is proposed as a potential substrate for generation of 2,3-cis-leucocyanidin for epicatechin extension units. In species that possess LAR, expression of this enzyme can determine chain length by converting Epi-cys (extension unit) to epicatchin (starter unit). Brown highlighting indicates starter units. Enzymes are as follows: CHS, chalcone synthase; CHI, chalcone isomerase; F3′H, flavonoid 3′-hydroxylase; F3H, flavanone 3-hydroxylase; FLS, flavonol synthase; DFR, dihydroflavonol reductase; ANS, anthocyanidin synthase; ANR, anthocyanidin reductase; UGT, uridine diphosphate glycosyltransferase; LAR, leucoanthocyanidin reductase; LDOX, leucoanthocyandin dioxygenase. Not all species (e.g. Arabidopsis) possess the LAR/LDOX route to epicatechin starter units.
